Condensin
Signalling relations curated in SPIKE. Organism: Homo sapiens.
SMC2/4 are components of the condensin complex that mediates chromosome condensation during mitosis 

Complex with members: SMC2, SMC4, NCAPG, NCAPD2, NCAPH